Lut alleviates I/R injury by inhibiting apoptosis by up-regulating AKT, increasing BCL-2 protein and decreasing BAX protein
Luteolin: A Flavonoid that Has Multiple Cardio-Protective Effects and Its Molecular Mechanisms. Yuanyuan Luo, et al. Front Pharmacol. 2017;8:692. PMC5635727, FIGURE 2

Lut alleviates I/R injury by inhibiting apoptosis by up-regulating AKT, increasing BCL-2 protein and decreasing BAX protein. SERCA2a is the key protein involved in Ca2+ uptake from the cytosol into the SR. SERCA2a activity is improved after activation of the PI3K/AKT signaling pathway; at the same time, Lut works as a p38 MAPK pathway inhibitor to suppress the phosphorylation of PLN, thereby enhancing the activity of SERCA2a and reducing the Ca2+ overload. Oxidative stress is blocked by Lut through HO-1, which enhances the binding of Nrf2 to the ARE. Lut inhibits JUK and increases p-ERK1/2 to enhance the contraction of cardiomyocytes. Lut up-regulates the myocardial eNOS pathway and inhibits the mitochondrial permeability transition pore to protect the heart against I/R injury.

Possible Homo sapiens genes, matched automatically to the figure's text: PLN, PPIA, BAX, KEAP1
